# conserved hypothetical protein (PA2112)

Organism: Pseudomonas aeruginosa PAO1
Location: Cytoplasmic
General function: carbohydrate metabolic process
Specific function: catalytic activity